Heme O biosynthesis in Klebsiella pneumoniae subsp. pneumoniae (strain ATCC 700721 / MGH 78578)

Class: Porphyrin-containing compound metabolism

Sub-pathway: heme O from protoheme
Step 1 of 1: Protoheme IX farnesyltransferase, gene cyoE (KPN78578_03810), UniProt A6T5H1, EC 2.5.1.141
  heme b + (2E,6E)-farnesyl diphosphate + H2O = Fe(II)-heme o + diphosphate [RHEA:28070]
  Location: Cell inner membrane; Multi-pass membrane protein
  Evidence for the pathway: by sequence model
